Phorbol Esters
Homo sapiens, Comparative Toxicogenomics Database, MeSH D010703

Phorbol Esters results in decreased expression of mRNA:
- CYB5A (PMID 15831526)

Phorbol Esters results in decreased activity of protein:
- HTR1A (PMID 11356925)

Phorbol Esters results in increased expression of mRNA:
- PTGS2 (PMID 10668496)

Phorbol Esters results in increased expression of protein:
- PTGS2 (PMID 10668496)

Interactions in context:
- Resveratrol inhibits the reaction [Phorbol Esters results in increased expression of PTGS2 mRNA] (PMID 10668496)
- Resveratrol inhibits the reaction [Phorbol Esters results in increased expression of PTGS2 protein] (PMID 10668496)
- [Ionomycin co-treated with Phorbol Esters] promotes the reaction [entinostat results in increased expression of TNFSF9 mRNA] (PMID 19759901)
- [Ionomycin co-treated with Phorbol Esters] promotes the reaction [trichostatin A results in increased expression of TNFSF9 mRNA] (PMID 19759901)
- [Ionomycin co-treated with Phorbol Esters] promotes the reaction [Vorinostat results in increased expression of TNFSF9 mRNA] (PMID 19759901)

Effects on cell and tissue processes:
- Phorbol Esters results in increased cell differentiation, in HL-60 Cells, Macrophages (PMID 7858500)
- Phorbol Esters results in increased cell differentiation, in HL-60 Cells (PMID 8231252)
- LTF protein affects the reaction [Phorbol Esters results in increased Fc-gamma receptor signaling pathway involved in phagocytosis], in Neutrophils (PMID 3049672)
- Oxygen deficiency inhibits the reaction [Phorbol Esters results in increased Fc-gamma receptor signaling pathway involved in phagocytosis], in Neutrophils (PMID 3049672)
- Phorbol Esters results in increased Fc-gamma receptor signaling pathway involved in phagocytosis, in Neutrophils (PMID 3049672)
- Sodium Benzoate inhibits the reaction [Phorbol Esters results in increased Fc-gamma receptor signaling pathway involved in phagocytosis], in Neutrophils (PMID 3049672)
- 1-(5-Isoquinolinesulfonyl)-2-Methylpiperazine inhibits the reaction [Phorbol Esters results in increased histamine secretion mediated by immunoglobulin], in Basophils (PMID 2437919)
- N-(2-aminoethyl)-5-isoquinolinesulfonamide inhibits the reaction [Phorbol Esters results in increased histamine secretion mediated by immunoglobulin], in Basophils (PMID 2437919)
- Perphenazine inhibits the reaction [Phorbol Esters results in increased histamine secretion mediated by immunoglobulin], in Basophils (PMID 2437919)
- Phorbol Esters results in increased histamine secretion mediated by immunoglobulin, in Basophils (PMID 2437919)
- W 7 inhibits the reaction [Phorbol Esters results in increased histamine secretion mediated by immunoglobulin], in Basophils (PMID 2437919)
